# IG;OtherPVR
Organism: Homo sapiens
Source: Almen2009, classes

Members (5):
NECTIN1, NECTIN2, NECTIN3, NECTIN4, PVR